A drug

Properties
- Formula: C19H16ClF3N4O2
- Exact mass: 424.0914
- Mol weight: 424.80

Efficacy
- Pain relief

Targets
- HSD11B1

Pathways of the targets
- Steroid hormone biosynthesis (hsa00140)

The drug described above: Clofutriben (USAN/INN)
KEGG drug D12948

Classification
- Target-based classification of drugs > Enzymes > Oxidoreductases (EC1) > Dehydrogenases > HSD11B1

Comment
- Treatment of conditions in which excess cortisol is present

Cross-references
- CAS: 1204178-50-6
- PubChem: 500141098
